Kinetic measurements of one enzymatic reaction
Aspergillus ustus: Oxidoreductases (EC 1), opaC (A0A0C1BV72). Source: Oxepinamide F biosynthesis involves enzymatic D-aminoacyl epimerization, 3H-oxepin formation, and hydroxylation induced double bond migration (PMID 33004788).
  forward direction; tissue mycelium; cofactor FAD

Reaction: H+ + NADPH + O2 + Protuboxepin A <-> H2O + NADP+ + 15-epi-Oxepinamide E (SABIO-RK)